Targeting the CD27-CD70 Pathway to Improve Outcomes in Both Checkpoint Immunotherapy and Allogeneic Hematopoietic Cell Transplantation
Targeting the CD27-CD70 Pathway to Improve Outcomes in Both Checkpoint Immunotherapy and Allogeneic Hematopoietic Cell Transplantation. Forat Lutfi, et al. Front Immunol. 2021;12:715909. PMC8493876, F1

T-cell signaling, function, and pharmacologic targets: (A) Co-stimulatory receptors and (B) inhibitory receptors; represents inhibitor, represents agonist.

Text mining of the figure suggests these Homo sapiens genes: ICOS, DPP4, CD27, CD28, CD40, LAG3
